Regulator: KDM5B (lysine demethylase 5B)
Species: Homo sapiens
Database: CollecTRI2
Regulator class: DNA-binding transcription factor
Content: signed links from curated resources and from text mining of abstracts (ExTRI2); counts in brackets are statements of an increase or a decrease

Activated targets (33):
- ACLY (ATP citrate lyase): ExTRI2; PMID 30978340
- ALDH1A1 (aldehyde dehydrogenase 1 family member A1): ExTRI2; PMID 27488530
- AR (androgen receptor): ExTRI2; PMID 37152294, 23907094
- BCL2 (BCL2 apoptosis regulator): ExTRI2 (2 up, 0 down); PMID 25777981, 25755704
- BDNF (brain derived neurotrophic factor): ExTRI2; PMID 34960080
- BGLAP (bone gamma-carboxyglutamate protein): ExTRI2; PMID 35229010
- CASP3 (caspase 3): ExTRI2; PMID 25755704
- CCND1 (cyclin D1): ExTRI2 (4 up, 1 down); PMID 28492139, 34778074, 25755704, 21969366, 28138513
- CCNE1 (cyclin E1): ExTRI2; PMID 35428764
- CD44 (CD44 molecule (IN blood group)): ExTRI2; PMID 27488530
- CD82 (CD82 molecule): ExTRI2; PMID 21574959
- DICER1 (dicer 1, ribonuclease III): ExTRI2; PMID 28138513
- EIF1AX (eukaryotic translation initiation factor 1A X-linked): ExTRI2; PMID 32211412
- EIF2A (eukaryotic translation initiation factor 2A): ExTRI2; PMID 32211412
- EPCAM (epithelial cell adhesion molecule): ExTRI2; PMID 28566884
- EPHX2 (epoxide hydrolase 2): ExTRI2 (4 up, 0 down); PMID 30076673, 37503031
- ESR1 (estrogen receptor 1): ExTRI2; PMID 24802759
- FASN (fatty acid synthase): ExTRI2; PMID 30978340
- FOXA1 (forkhead box A1): ExTRI2, NTNU Curated (3 up, 0 down); PMID 24802759
- HIF1A (hypoxia inducible factor 1 subunit alpha): ExTRI2; PMID 34977006
- IGF1 (insulin like growth factor 1): ExTRI2; PMID 31467927
- IGF2BP1 (insulin like growth factor 2 mRNA binding protein 1): ExTRI2; PMID 37137887
- KRT10 (keratin 10): ExTRI2; PMID 27584795
- LRRC32 (leucine rich repeat containing 32): ExTRI2; PMID 26584734
- MALAT1 (metastasis associated lung adenocarcinoma transcript 1): ExTRI2; PMID 26917489
- MYC (MYC proto-oncogene, bHLH transcription factor): ExTRI2; PMID 25755704
- NOTCH1 (notch receptor 1): ExTRI2; PMID 28082020
- NOTCH2 (notch receptor 2): ExTRI2; PMID 28082020
- PIK3CA (phosphatidylinositol-4,5-bisphosphate 3-kinase catalytic subunit alpha): ExTRI2 (2 up, 0 down); PMID 32868382
- PIK3R2 (phosphoinositide-3-kinase regulatory subunit 2): ExTRI2; PMID 32868382
- RHPN1 (rhophilin Rho GTPase binding protein 1): ExTRI2 (3 up, 0 down); PMID 32003509
- ZEB1 (zinc finger E-box binding homeobox 1): ExTRI2; PMID 23759590
- ZEB2 (zinc finger E-box binding homeobox 2): ExTRI2; PMID 23759590

Repressed targets (64):
- HOXA7 (homeobox A7): ExTRI2; PMID 23777767
- RELN (reelin): ExTRI2 (0 up, 4 down); PMID 26739753
- PAX6 (paired box 6): ExTRI2; PMID 23637629
- CDKN2A (cyclin dependent kinase inhibitor 2A): ExTRI2; PMID 27545759
- HOXA10 (homeobox A10): ExTRI2; PMID 23777767
- KLF10 (KLF transcription factor 10): ExTRI2 (0 up, 2 down); PMID 20863814
- HES1 (hes family bHLH transcription factor 1): ExTRI2; PMID 23777767
- PTEN (phosphatase and tensin homolog): ExTRI2 (0 up, 6 down); PMID 29928411, 25909289, 38174322, 33304897, 34402627, 33007920
- FBXW7 (F-box and WD repeat domain containing 7): ExTRI2 (0 up, 3 down); PMID 35428764
- SIRT3 (sirtuin 3): ExTRI2 (0 up, 3 down); PMID 36130801, 36574062
- TGIF1 (TGFB induced factor homeobox 1): ExTRI2 (0 up, 2 down); PMID 32147429, 37172815
- HNF4A (hepatocyte nuclear factor 4 alpha): ExTRI2 (0 up, 3 down); PMID 35084807
- IFNB1 (interferon beta 1): ExTRI2; PMID 26083387
- CDKN1C (cyclin dependent kinase inhibitor 1C): ExTRI2; PMID 28895234
- MTF1 (metal regulatory transcription factor 1): ExTRI2 (2 up, 1 down); PMID 37185734
- OVOL1 (ovo like transcriptional repressor 1): ExTRI2; PMID 31152465
- CDX2 (caudal type homeobox 2): ExTRI2 (0 up, 2 down); PMID 33109187
- IL12B (interleukin 12B): ExTRI2; PMID 26589234
- HOXA9 (homeobox A9): ExTRI2; PMID 23777767
- TP53 (tumor protein p53): ExTRI2 (0 up, 2 down); PMID 25877751, 31949850
- CDKN1B (cyclin dependent kinase inhibitor 1B): ExTRI2; PMID 18591252
- AHR (aryl hydrocarbon receptor): ExTRI2; PMID 35468265
- AIP (AHR interacting HSP90 co-chaperone): ExTRI2; PMID 35468265
- TET1 (tet methylcytosine dioxygenase 1): ExTRI2; PMID 25609834
- MT1H (metallothionein 1H): ExTRI2, GEREDB (1 up, 1 down); PMID 17709396
- CTNNB1 (catenin beta 1): ExTRI2 (1 up, 1 down); PMID 33160990
- TET2 (tet methylcytosine dioxygenase 2): ExTRI2; PMID 25609834
- INPP5D (inositol polyphosphate-5-phosphatase D): ExTRI2 (0 up, 3 down); PMID 31152465, 27584795
- NR1H3 (nuclear receptor subfamily 1 group H member 3): ExTRI2; PMID 37943941
- NANOG (Nanog homeobox): ExTRI2, SIGNOR (0 up, 4 down); PMID 31776402
- CDKN2B (cyclin dependent kinase inhibitor 2B): ExTRI2 (0 up, 2 down); PMID 26911146
- MIR31 (microRNA 31): ExTRI2 (0 up, 2 down); PMID 25927669, 24582497
- TNF (tumor necrosis factor): ExTRI2; PMID 32277055, 26083387
- MIR17HG (miR-17-92a-1 cluster host gene): ExTRI2; PMID 21897363
- GATA2 (GATA binding protein 2): ExTRI2; PMID 23777767
- DAB1 (DAB adaptor protein 1): ExTRI2; PMID 26739753
- IL6 (interleukin 6): ExTRI2; PMID 33240782, 26083387
- MIR448 (microRNA 448): ExTRI2 (2 up, 3 down); PMID 33829656, 26917489, 32147429, 37172815
- EGR1 (early growth response 1): ExTRI2; PMID 18591252
- DCTN6 (dynactin subunit 6): ExTRI2 (0 up, 3 down); PMID 26911146, 18591252
- MLIP (muscular LMNA interacting protein): ExTRI2; PMID 22371483
- ACE2 (angiotensin converting enzyme 2): ExTRI2; PMID 32726325, 33685230
- HOXA5 (homeobox A5): ExTRI2 (0 up, 4 down); PMID 26023081
- CDH1 (cadherin 1): ExTRI2 (1 up, 2 down); PMID 29507668, 34522457, 23759590
- KDM6A (lysine demethylase 6A): ExTRI2; PMID 25609834
- SOX2 (SRY-box transcription factor 2): ExTRI2, SIGNOR (1 up, 4 down); PMID 31776402, 33061611
- RUNX2 (RUNX family transcription factor 2): ExTRI2 (1 up, 1 down); PMID 35229010, 28895234, 26453309, 30256410
- BMI1 (BMI1 proto-oncogene, polycomb ring finger): ExTRI2; PMID 18591252
- NFKBIA (NFKB inhibitor alpha): ExTRI2 (0 up, 2 down); PMID 36914768
- MIRLET7E (microRNA let-7e): ExTRI2 (0 up, 3 down); PMID 21969366
- ATF3 (activating transcription factor 3): ExTRI2 (0 up, 2 down); PMID 36481938
- CCL14 (C-C motif chemokine ligand 14): ExTRI2 (0 up, 6 down); PMID 33160990, 21937684
- GJB2 (gap junction protein beta 2): ExTRI2 (0 up, 4 down); PMID 23579952
- OTX2 (orthodenticle homeobox 2): ExTRI2; PMID 23637629
- CDKN1A (cyclin dependent kinase inhibitor 1A): ExTRI2 (0 up, 6 down); PMID 22371483, 25450384
- PIK3C3 (phosphatidylinositol 3-kinase catalytic subunit type 3): ExTRI2 (0 up, 2 down); PMID 35333349
- CDH2 (cadherin 2): ExTRI2; PMID 34522457
- TET3 (tet methylcytosine dioxygenase 3): ExTRI2; PMID 25609834
- TMPRSS2 (transmembrane serine protease 2): ExTRI2; PMID 32726325
- ARNT (aryl hydrocarbon receptor nuclear translocator): ExTRI2; PMID 35468265
- SMAD7 (SMAD family member 7): ExTRI2, GEREDB (0 up, 3 down); PMID 20863814
- VIM (vimentin): ExTRI2; PMID 34522457
- BRCA1 (BRCA1 DNA repair associated): ExTRI2 (0 up, 2 down); PMID 17363312, 17709396
- SOX17 (SRY-box transcription factor 17): ExTRI2 (0 up, 2 down); PMID 35881915, 33230480

Targets with no sign in the literature, given a positive sign by the database's default rules (46):
- ABCA4 (ATP binding cassette subfamily A member 4): IntAct; PMID 24937458
- ACTBL2 (actin beta like 2): IntAct; PMID 24937458
- ARG1 (arginase 1): ExTRI2; PMID 32277055
- BUB1B (BUB1 mitotic checkpoint serine/threonine kinase B): ExTRI2; PMID 7715770
- CALML5 (calmodulin like 5): IntAct; PMID 24937458
- CAV1 (caveolin 1): IntAct; PMID 24937458
- CCNA2 (cyclin A2): ExTRI2; PMID 7715770
- CDC14A (cell division cycle 14A): IntAct; PMID 24937458
- CDC20 (cell division cycle 20): ExTRI2; PMID 7715770
- CDK1 (cyclin dependent kinase 1): ExTRI2; PMID 7715770
- CDK6 (cyclin dependent kinase 6): ExTRI2; PMID 17973255
- CHST3 (carbohydrate sulfotransferase 3): IntAct; PMID 24937458
- CLDN1 (claudin 1): IntAct; PMID 24937458
- CORO1A (coronin 1A): ExTRI2; PMID 30256410
- DNAJB12 (DnaJ heat shock protein family (Hsp40) member B12): IntAct; PMID 24937458
- E2F1 (E2F transcription factor 1): ExTRI2; PMID 20226085, 30344945
- E2F2 (E2F transcription factor 2): ExTRI2; PMID 30344945, 20226085
- ELAVL2 (ELAV like RNA binding protein 2): ExTRI2; PMID 32440821
- ELF3 (E74 like ETS transcription factor 3): IntAct; PMID 24937458
- ESRP1 (epithelial splicing regulatory protein 1): IntAct; PMID 24937458
- FOXG1 (forkhead box G1): GEREDB; PMID 17973255
- FST (follistatin): IntAct; PMID 24937458
- GREB1 (growth regulating estrogen receptor binding 1): ExTRI2; PMID 33230480
- IL23A (interleukin 23 subunit alpha): ExTRI2; PMID 33240782
- JAG1 (jagged canonical Notch ligand 1): ExTRI2; PMID 17973255
- KIF11 (kinesin family member 11): ExTRI2; PMID 7715770
- KIF20A (kinesin family member 20A): ExTRI2; PMID 7715770
- KIF2C (kinesin family member 2C): ExTRI2; PMID 7715770
- KLK3 (kallikrein related peptidase 3): ExTRI2; PMID 23884959
- NCAPG (non-SMC condensin I complex subunit G): ExTRI2; PMID 7715770
- NDC80 (NDC80 kinetochore complex component): ExTRI2; PMID 7715770
- NRL (neural retina leucine zipper): ExTRI2; PMID 22511886
- NUSAP1 (nucleolar and spindle associated protein 1): ExTRI2; PMID 7715770
- PALD1 (phosphatase domain containing paladin 1): IntAct; PMID 24937458
- PBK (PDZ binding kinase): ExTRI2; PMID 7715770
- POLR3G (RNA polymerase III subunit G): ExTRI2; PMID 37894362
- PTGIS (prostaglandin I2 synthase): IntAct; PMID 24937458
- RRM2 (ribonucleotide reductase regulatory subunit M2): ExTRI2; PMID 7715770
- SMARCA5 (SNF2 related chromatin remodeling ATPase 5): ExTRI2; PMID 20439489
- SPDEF (SAM pointed domain containing ETS transcription factor): IntAct; PMID 24937458
- TGFB2 (transforming growth factor beta 2): IntAct; PMID 24937458
- TOP2A (DNA topoisomerase II alpha): ExTRI2; PMID 7715770
- TPX2 (TPX2 microtubule nucleation factor): ExTRI2; PMID 7715770
- TTK (TTK protein kinase): ExTRI2; PMID 7715770
- WNT3A (Wnt family member 3A): IntAct; PMID 24937458
- XRCC1 (X-ray repair cross complementing 1): ExTRI2; PMID 29989047
